prmt5 (ZFIN:ZDB-GENE-030616-585)
Organism: Danio rerio
Type: Gene Ontology causal activity model

Annotated activities:
- prmt5 has S-adenosylmethionine-dependent methyltransferase activity [sequence similarity: PMID 15475159]
- prmt5 acts causally upstream of or within regulation of skeletal muscle fiber development [mutant phenotype: PMID 22016767]